DDT
Ursus maritimus, Comparative Toxicogenomics Database, MeSH D003634

DDT results in increased activity of protein:
- NR1I2 (PMID 25680588)
